EC 2.6.1.1: aspartate transaminase (BRENDA) (part 7 of 8)

Protein in Trichoderma viride: studied in [Eze 1980]
Natural substrates and products in Trichoderma viride: L-aspartate + 2-oxoglutarate -> oxaloacetate + L-glutamate [Eze 1980]
Substrates and products in Trichoderma viride: glycine + 2-oxoglutarate -> glyoxylate + L-glutamate (7.7% of the activity with aspartate) [Eze 1980]; L-alanine + 2-oxoglutarate -> pyruvate + L-glutamate (7.7% of the activity with aspartate) [Eze 1980]; L-aspartate + 2-oxoglutarate -> oxaloacetate + L-glutamate (best amino acid donor) [Eze 1980]; L-cysteine + 2-oxoglutarate -> 3-mercaptopyruvate + L-glutamate (26.2% of the activity with L-aspartate) [Eze 1980]; L-methionine + 2-oxoglutarate -> L-glutamate + 4-methylsulfanyl-2-oxobutyric acid (93% of the activity with aspartate) [Eze 1980]; L-phenylalanine + 2-oxoglutarate -> 2-oxo-3-phenylpropionic acid + L-glutamate (7.7% of the activity with L-aspartate; product: i.e. phenylpyruvate) [Eze 1980]; L-serine + 2-oxoglutarate -> 3-hydroxy-2-oxopropionic acid + L-glutamate (7.7% of the activity with aspartate) [Eze 1980]; L-tyrosine + 2-oxoglutarate -> 3-(4-hydroxyphenyl)-2-oxopropionic acid + L-glutamate (84.6% of the activity with aspartate; product: i.e. 4-hydroxyphenylpyruvate) [Eze 1980]
Inhibitors (-) in Trichoderma viride: Hg2+ [Eze 1980]; succinate [Eze 1980]
Source tissue in Trichoderma viride: mycelium [Eze 1980]
pH optimum in Trichoderma viride: 9 [Eze 1980]
Thermal stability in Trichoderma viride: 37 °C (relatively stable) [Eze 1980]; 50 °C (30 min, 20% loss of activity) [Eze 1980]; 60 °C (30 min, 75% loss of activity) [Eze 1980]; 70 °C (30 min, 80% loss of activity) [Eze 1980]
Purification in Trichoderma viride: partial [Eze 1980]
Names used in Trichoderma viride: GOT [Eze 1980]

Protein in Atriplex spongiosa: 2 major isozymes: Asp-DEAE-1 and Asp-DEAE-2 [Hatch 1973]
Natural substrates and products in Atriplex spongiosa: L-aspartate + 2-oxoglutarate -> oxaloacetate + L-glutamate [Hatch 1973]
Substrates and products in Atriplex spongiosa: L-aspartate + 2-oxoglutarate <=> oxaloacetate + L-glutamate (isozyme Asp-DEAE-1 performs preferably the reverse reaction, isozyme the forward reaction) [Hatch 1973]
Inhibitors (-) in Atriplex spongiosa: Hadacidin (i.e. N-formylhydroxyaminoacetic acid) [Hatch 1973]; malate (oxoglutarate production, oxaloacetate production) [Hatch 1973]
KM in Atriplex spongiosa: 0.045 mM for oxaloacetate (isozyme Asp-DEAE-2, pH 8.0) [Hatch 1973]; 0.08 mM for 2-oxoglutarate (isozyme Asp-DEAE-1, pH 8.0) [Hatch 1973]; 0.1 mM for oxaloacetate (isozyme Asp-DEAE-1, pH 8.0) [Hatch 1973]; 0.12 mM for 2-oxoglutarate (isozyme Asp-DEAE-2, pH 8.0) [Hatch 1973]; 0.5 mM for L-aspartate (isozyme Asp-DEAE-2, pH 8.0) [Hatch 1973]; 0.75 mM for L-glutamate (isozyme Asp-DEAE-2, pH 8.0) [Hatch 1973]; 0.85 mM for L-aspartate (isozyme Asp-DEAE-1, pH 8.0) [Hatch 1973]; 1.6 mM for L-glutamate (isozyme Asp-DEAE-1, pH 8.0) [Hatch 1973]
Source tissue in Atriplex spongiosa: bundle sheath (isozyme Asp-DEAE-2) [Hatch 1973]; leaf [Hatch 1973]; mesophyll (isozyme Asp-DEAE-1) [Hatch 1973]
pH optimum in Atriplex spongiosa: 6.8-8.3 (formation of oxaloacetate, isoenzyme Asp-DEAE-1) [Hatch 1973]; 8 (oxaloacetate formation, isoenzyme Asp-DEAE-2) [Hatch 1973]
Storage in Atriplex spongiosa: 0°C, stable for at least several h in solution [Hatch 1973]
Purification in Atriplex spongiosa: isoenzymes: Asp-DEAE-1 and Asp-DEAE-2 [Hatch 1973]

Protein in Leptosphaeria michotii: 2 isozymes A and B [Romestant 1989]
Natural substrates and products in Leptosphaeria michotii: L-aspartate + 2-oxoglutarate -> oxaloacetate + L-glutamate [Romestant 1989]
Substrates and products in Leptosphaeria michotii: L-cysteine sulfinic acid + 2-oxoglutarate -> 2-oxo-3-sulfinopropionic acid + L-glutamate (only isozyme B, 27% activity compared to L-aspartate) [Romestant 1989]
Specific activity in Leptosphaeria michotii: 546.5 µmol/min/mg (purified isozyme B) [Romestant 1989]; 805.6 µmol/min/mg (purified isozyme A) [Romestant 1989]
Localisation in Leptosphaeria michotii: cell wall (isozymes A and B, major part) [Romestant 1989]; cytosol (isoenzyme A) [Romestant 1989]; cytosol (isozymes A and B) [Romestant 1989]; mitochondrion (isozyme B) [Romestant 1989]
Source tissue in Leptosphaeria michotii: hypha [Romestant 1989]; mycelium [Romestant 1989]
Molecular weight in Leptosphaeria michotii: 92000 Da (isozymes A and B, PAGE, gel filtration) [Romestant 1989]
pH optimum in Leptosphaeria michotii: 7.5 (isozymes A and B) [Romestant 1989]
pH range in Leptosphaeria michotii: 5.5-9 (isozyme A) [Romestant 1989]; 5.5-10 (isozyme B) [Romestant 1989]
Temperature optimum in Leptosphaeria michotii: 30 °C (assay at) [Romestant 1989]
pI in Leptosphaeria michotii: 7 (isozyme B) [Romestant 1989]; 7.1 (isozyme A) [Romestant 1989]
Purification in Leptosphaeria michotii: 2 forms: A and B [Romestant 1989]

Protein in Pseudoalteromonas haloplanktis: studied in [Birolo 2000]
Natural substrates and products in Pseudoalteromonas haloplanktis: L-aspartate + 2-oxoglutarate -> oxaloacetate + L-glutamate [Birolo 2000]
Cofactors in Pseudoalteromonas haloplanktis: pyridoxal 5'-phosphate [Birolo 2000]
KM in Pseudoalteromonas haloplanktis: recombinant enzyme, high temperature dependence of Km [Birolo 2000]
Specific activity in Pseudoalteromonas haloplanktis: 12.92 µmol/min/mg (recombinant enzyme in Escherichia coli cells) [Birolo 2000]; 137.7 µmol/min/mg (purified recombinant enzyme) [Birolo 2000]
Subunits in Pseudoalteromonas haloplanktis: x * 43776, recombinant enzyme, DNA sequence determination and mass spectrometry [Birolo 2000]; structure modeling, subunit organization [Birolo 2000]
Molecular weight in Pseudoalteromonas haloplanktis: 43776 Da (x * 43776, recombinant enzyme, DNA sequence determination and mass spectrometry) [Birolo 2000]
pH optimum in Pseudoalteromonas haloplanktis: 8 (assay at) [Birolo 2000]
Temperature optimum in Pseudoalteromonas haloplanktis: 30 °C [Birolo 2000]; 34 °C (optimal temperature of recombinant enzyme in Escherichia coli in vivo) [Birolo 2000]
Temperature range in Pseudoalteromonas haloplanktis: 35-63 °C (half-maximal activity at 35°C and 63°C) [Birolo 2000]
Thermal stability in Pseudoalteromonas haloplanktis: 50 °C (t1/2: 6.8 min) [Birolo 2000]; 50-65 °C (recombinant enzyme, transition temperature) [Birolo 2000]; 65.5 °C (recombinant enzyme, melting temperature) [Birolo 2000]
Cloning in Pseudoalteromonas haloplanktis: isolation of genomic DNA and construction of a genetic library, cloning of gene PhaspC, DNA and amino acid sequence determination, overexpression in Escherichia coli strain TY103 [Birolo 2000]
Purification in Pseudoalteromonas haloplanktis: partial purification of native enzyme, purification of recombinant enzyme from Escherichia coli [Birolo 2000]
Names used in Pseudoalteromonas haloplanktis: AspAT [Birolo 2000]

Protein in Hyalomma dromedarii: camel tick; 4 isozymes: AST I , AST II, AST III, AST IV [Mohamed 2001]
Natural substrates and products in Hyalomma dromedarii: L-aspartate + 2-oxoglutarate -> oxaloacetate + L-glutamate [Mohamed 2001]
Metals and ions in Hyalomma dromedarii: Mn2+ (activation, isozyme AST II) [Mohamed 2001]
Inhibitors (-) in Hyalomma dromedarii: Ca2+ (AST II) [Mohamed 2001]; Mg2+ (AST II) [Mohamed 2001]; Ni2+ (AST II) [Mohamed 2001]; Zn2+ (AST II) [Mohamed 2001]
KM in Hyalomma dromedarii: 0.67 mM for 2-oxoglutarate (isozyme AST II, 37°C, pH 7.5) [Mohamed 2001]; 15.1 mM for L-aspartate (isozyme AST II, 37°C, pH 7.5) [Mohamed 2001]
Specific activity in Hyalomma dromedarii: 0.061 µmol/min/mg (partially purified isozyme AST II) [Mohamed 2001]
Source tissue in Hyalomma dromedarii: zygote (3-days-old eggs) [Mohamed 2001]
Subunits in Hyalomma dromedarii: monomer (1 * 50000, SDS-PAGE) [Mohamed 2001]
Molecular weight in Hyalomma dromedarii: 50000 Da (1 * 50000, SDS-PAGE) [Mohamed 2001]; 52000 Da (isozyme AST II, gel filtration) [Mohamed 2001]
pH optimum in Hyalomma dromedarii: 7.5 (isozyme AST II) [Mohamed 2001]
Temperature optimum in Hyalomma dromedarii: 37 °C (assay at) [Mohamed 2001]
Thermal stability in Hyalomma dromedarii: 50 °C (isozyme AST II, 15 min, stable) [Mohamed 2001]; 80 °C (isozyme AST II, loss of 89% activity) [Mohamed 2001]
Purification in Hyalomma dromedarii: isozyme AST II, 30.25fold [Mohamed 2001]

Protein in Advenella mimigardefordensis: aspC1 (W0PFQ7) [Andreessen 2017]
Natural substrates and products in Advenella mimigardefordensis: L-aspartate + 2-oxoglutarate -> oxaloacetate + L-glutamate [Andreessen 2017]
Substrates and products in Advenella mimigardefordensis: L-cysteine + 2-oxoglutarate -> 3-mercaptopyruvate + L-glutamate [Andreessen 2017]
Cofactors in Advenella mimigardefordensis: pyridoxal 5'-phosphate [Andreessen 2017]
KM in Advenella mimigardefordensis: 0.039 mM for L-aspartate (at pH 7.4 and 30°C) [Andreessen 2017]; 8.57 mM for L-cysteine (at pH 7.4 and 30°C) [Andreessen 2017]
kcat in Advenella mimigardefordensis: 19.66 s-1 for L-aspartate (at pH 7.4 and 30°C) [Andreessen 2017]; 43.85 s-1 for L-cysteine (at pH 7.4 and 30°C) [Andreessen 2017]
kcat/KM in Advenella mimigardefordensis: 5.1 mM-1 s-1 for L-cysteine (at pH 7.4 and 30°C) [Andreessen 2017]; 504.1 mM-1 s-1 for L-aspartate (at pH 7.4 and 30°C) [Andreessen 2017]
Subunits in Advenella mimigardefordensis: x * 40000, SDS-PAGE [Andreessen 2017]; x * 43900, calculated from amino acid sequence [Andreessen 2017]
Temperature optimum in Advenella mimigardefordensis: 40 °C [Andreessen 2017]
pI in Advenella mimigardefordensis: 6 (calculated from amino acid sequence) [Andreessen 2017]
Cloning in Advenella mimigardefordensis: expressed in Escherichia coli BL21(DE3) cells [Andreessen 2017]
Purification in Advenella mimigardefordensis: His SpinTrap column chromatography [Andreessen 2017]
Names used in Advenella mimigardefordensis: AAT [Andreessen 2017]; aspartate aminotransferase [Andreessen 2017]; aspC [Andreessen 2017]

Protein in Cystobasidium minutum: cytosolic and mitochondrial isozyme [Yagi 1990]
Natural substrates and products in Cystobasidium minutum: L-aspartate + 2-oxoglutarate -> oxaloacetate + L-glutamate [Yagi 1990]
Substrates and products in Cystobasidium minutum: L-aspartate + 2-oxoglutarate <=> oxaloacetate + L-glutamate [Yagi 1990]; L-phenylalanine + 2-oxoglutarate -> 2-oxo-3-phenylpropionic acid + L-glutamate (product: i.e. phenylpyruvate) [Yagi 1990]; substrate specificity [Yagi 1990]
Cofactors in Cystobasidium minutum: pyridoxal 5'-phosphate (a pyridoxal 5'-phosphate protein) [Yagi 1990]
Specific activity in Cystobasidium minutum: 2.4 µmol/min/mg [Yagi 1990]; 403.4 µmol/min/mg (purified enzyme) [Yagi 1990]
Localisation in Cystobasidium minutum: cytosol (cytosolic isoenzyme) [Yagi 1990]; mitochondrion (mitochondrial isoenzyme) [Yagi 1990]
Subunits in Cystobasidium minutum: dimer (2 * 44000, mitochondria, SDS-PAGE) [Yagi 1990]; dimer (2 * 46000, cytosol, SDS-PAGE) [Yagi 1990]
Molecular weight in Cystobasidium minutum: 44000 Da (2 * 44000, mitochondria, SDS-PAGE) [Yagi 1990]; 46000 Da (2 * 46000, cytosol, SDS-PAGE) [Yagi 1990]; 88000 Da (gel filtration) [Yagi 1990]; 88000 Da (mitochondrial isozyme) [Yagi 1990]; 100000 Da (gel filtration) [Yagi 1990]
Purification in Cystobasidium minutum: 2 isozymes [Yagi 1990]

Protein in Trypanosoma cruzi: Q4D080, Tc00.1047053510945.70 (Q4D1Q4) (Q4D080: cytosolic isoform; Tc00.1047053510945.70 (Q4D1Q4): mitochondrial isoform) [Marciano 2008]
Substrates and products in Trypanosoma cruzi: L-aspartate + 2-oxoglutarate -> oxaloacetate + L-glutamate [Marciano 2008]; L-methionine + 2-oxoglutarate -> L-glutamate + 4-methylsulfanyl-2-oxobutyric acid [Marciano 2008]; L-phenylalanine + 2-oxoglutarate -> 2-oxo-3-phenylpropionic acid + L-glutamate [Marciano 2008]; L-tryptophan + 2-oxoglutarate -> 3-indole-2-oxopropionic acid + L-glutamate [Marciano 2008]; L-tyrosine + 2-oxoglutarate -> 3-(4-hydroxyphenyl)-2-oxopropionic acid + L-glutamate [Marciano 2008]; the cytosolic isoform displays broad substrate specificity [Marciano 2008]; the mitochondrial isoform is highly specific for substrates L-aspartate and 2-oxoglutarate [Marciano 2008]
KM in Trypanosoma cruzi: 1.1 mM for L-phenylalanine (pH 7.5, 37°C) [Marciano 2008]; 1.5 mM for L-tyrosine (pH 7.5, 37°C) [Marciano 2008]; 2.1 mM for L-aspartate (pH 7.5, 37°C) [Marciano 2008]; 2.3 mM for L-tryptophan (pH 7.5, 37°C) [Marciano 2008]; 3.2 mM for 2-oxoglutarate (pH 7.5, 37°C) [Marciano 2008]; 6.9 mM for L-methionine (pH 7.5, 37°C) [Marciano 2008]; 37 mM for L-aspartate (pH 7.5, 37°C) [Marciano 2008]
Localisation in Trypanosoma cruzi: cytosol (enzyme is specifically induced in the mammalian stages of Trypanosoma cruzi) [Marciano 2008]; mitochondrion (enzyme is constitutively expressed) [Marciano 2008]
Cloning in Trypanosoma cruzi: expression in Escherichia coli, His-tagged protein [Marciano 2008]

Protein in Bacillus sp. (in: Bacteria): studied in [Sung 1990]
Natural substrates and products in Bacillus sp. (in: Bacteria): L-aspartate + 2-oxoglutarate -> oxaloacetate + L-glutamate [Sung 1990]
Substrates and products in Bacillus sp. (in: Bacteria): L-cysteine sulfinic acid + 2-oxoglutarate => 2-oxo-3-sulfinopropionic acid + L-glutamate [Sung 1990]; L-tryptophan + 2-oxoglutarate -> 3-indole-2-oxopropionic acid + L-glutamate (0.1% of the activity with aspartate) [Sung 1990]
Cofactors in Bacillus sp. (in: Bacteria): pyridoxal 5'-phosphate (1 mol of pyridoxal phosphate per mol of subunit) [Sung 1990]
KM in Bacillus sp. (in: Bacteria): 2.6 mM for 2-oxoglutarate (pH 8.0, 50°C) [Sung 1990]; 3 mM for L-aspartate (pH 8.0, 50°C) [Sung 1990]
Specific activity in Bacillus sp. (in: Bacteria): 220 µmol/min/mg [Sung 1990]
Subunits in Bacillus sp. (in: Bacteria): dimer (2 * 42000, SDS-PAGE) [Sung 1990]
Molecular weight in Bacillus sp. (in: Bacteria): 42000 Da (2 * 42000, SDS-PAGE) [Sung 1990]; 97000-98000 Da (gel filtration, sedimentation equilibrium) [Sung 1990]
pH optimum in Bacillus sp. (in: Bacteria): 7.2 [Sung 1990]
Temperature optimum in Bacillus sp. (in: Bacteria): 70 °C [Sung 1990]
pH stability in Bacillus sp. (in: Bacteria): 6-11 (37°C, 1 h, stable) [Sung 1990]
Thermal stability in Bacillus sp. (in: Bacteria): 37 °C (1 h, pH 6.0-11.0, stable) [Sung 1990]; 80 °C (20 min, 35% loss of activity) [Sung 1990]
Storage in Bacillus sp. (in: Bacteria): -20°C, protein concentration above 10 mg/ml [Sung 1990]

Protein in Trypanosoma brucei: Q964F0, Q964F1 (Q964F0: mitochondrial isoform; Q964F1: cytosolic isoform) [Marciano 2008]
Substrates and products in Trypanosoma brucei: L-aspartate + 2-oxoglutarate -> oxaloacetate + L-glutamate [Marciano 2008]; L-methionine + 2-oxoglutarate -> L-glutamate + 4-methylsulfanyl-2-oxobutyric acid [Marciano 2008]; L-phenylalanine + 2-oxoglutarate -> 2-oxo-3-phenylpropionic acid + L-glutamate [Marciano 2008]; L-tryptophan + 2-oxoglutarate -> 3-indole-2-oxopropionic acid + L-glutamate [Marciano 2008]; L-tyrosine + 2-oxoglutarate -> 3-(4-hydroxyphenyl)-2-oxopropionic acid + L-glutamate [Marciano 2008]; the cytosolic isoform displays broad substrate specificity [Marciano 2008]; the mitochondrial isoform is highly specific for substrates L-aspartate and 2-oxoglutarate [Marciano 2008]
KM in Trypanosoma brucei: 1.5 mM for 2-oxoglutarate (pH 7.5, 37°C) [Marciano 2008]; 1.6 mM for L-tyrosine (pH 7.5, 37°C) [Marciano 2008]; 6.6 mM for L-phenylalanine (pH 7.5, 37°C) [Marciano 2008]; 6.8 mM for L-aspartate (pH 7.5, 37°C) [Marciano 2008]; 26 mM for L-aspartate (pH 7.5, 37°C) [Marciano 2008]; 56 mM for L-methionine (pH 7.5, 37°C) [Marciano 2008]
Localisation in Trypanosoma brucei: cytosol (enzyme is constitutively expressed) [Marciano 2008]; mitochondrion (enzyme is down-regulated in bloddstream forms of Trypanosoma brucei) [Marciano 2008]
Cloning in Trypanosoma brucei: expression in Escherichia coli, His-tagged protein [Marciano 2008]

Protein in Glycine max: 3 isozymes: 2 cytosolic, 1 mitochondrial [Ryan 1972]
Natural substrates and products in Glycine max: L-aspartate + 2-oxoglutarate -> oxaloacetate + L-glutamate [Ryan 1972]
Metals and ions in Glycine max: cytosolic isozyme, no metal ion requirement [Ryan 1972]
Inhibitors (-) in Glycine max: CN- (cytosolic isoform, at 5 mM) [Ryan 1972]; isonicotinic acid hydrazine (cytosolic isozyme, only after 24 h incubation, 1 mM) [Ryan 1972]; L-Cycloserine (cytosolic isozyme, weak inhibition only after 24 h incubation, 1 mM) [Ryan 1972]; cytosolic isozyme, no inhibition by L-cysteine and EDTA [Ryan 1972]; p-chloromercuribenzoate (cytosolic isozyme, 50% inhibition after 10 min at 30°C, 1 mM) [Ryan 1972]; Sodium mersalyl (cytosolic isozyme, 40% inhibition after 60 min at 5 mM and 30°C) [Ryan 1972]
Specific activity in Glycine max: 0.576 µmol/min/mg (partially purified cytosolic isozyme) [Ryan 1972]
Localisation in Glycine max: cytosol (2 isozymes) [Ryan 1972]; mitochondrion (mitochondrial isoenzyme) [Ryan 1972]
Molecular weight in Glycine max: 100000 Da (gel filtration) [Ryan 1972]
pH optimum in Glycine max: 7.5 (cytosolic isozyme) [Ryan 1972]
pH range in Glycine max: 6.3-9 (about 60% of activity maximum at pH 6.3 and pH 9.0) [Ryan 1972]
Purification in Glycine max: 1 cytosolic isozyme, partial, 120fold [Ryan 1972]

Protein in Torulopsis candida: cytosolic and mitochondrial isozyme [Yagi 1990]
Natural substrates and products in Torulopsis candida: L-aspartate + 2-oxoglutarate -> oxaloacetate + L-glutamate [Yagi 1990]
Substrates and products in Torulopsis candida: L-aspartate + 2-oxoglutarate <=> oxaloacetate + L-glutamate [Yagi 1990]; L-aspartate + 4-hydroxyphenylpyruvate -> oxaloacetate + L-tyrosine (1.48% of the activity with 2-oxoglutarate) [Yagi 1990]; L-aspartate + phenylpyruvate -> oxaloacetate + L-phenylalanine (7.12% of the activity with 2-oxoglutarate) [Yagi 1990]; substrate specificity [Yagi 1990]
Cofactors in Torulopsis candida: pyridoxal 5'-phosphate (a pyridoxal 5'-phosphate protein) [Yagi 1990]
Specific activity in Torulopsis candida: 0.24 µmol/min/mg [Yagi 1990]; 2.5 µmol/min/mg (purified enzyme) [Yagi 1990]; 292.3 µmol/min/mg [Yagi 1990]
Localisation in Torulopsis candida: cytosol (cytosolic isoenzyme) [Yagi 1990]; mitochondrion [Yagi 1990]
Subunits in Torulopsis candida: dimer (2 * 46000, cytosol, SDS-PAGE) [Yagi 1990]
Molecular weight in Torulopsis candida: 46000 Da (2 * 46000, cytosol, SDS-PAGE) [Yagi 1990]; 95000 Da (cytosol, gel filtration) [Yagi 1990]
Purification in Torulopsis candida: mitochondrial isoform [Yagi 1990]

Protein in Schizosaccharomyces pombe: studied in [Reidman 2019]; aat2 (O42652) [Jeong 2019]
Natural substrates and products in Schizosaccharomyces pombe: L-aspartate + 2-oxoglutarate -> oxaloacetate + L-glutamate [Reidman 2019]; L-aspartate + 2-oxoglutarate <=> oxaloacetate + L-glutamate [Jeong 2019]
Cofactors in Schizosaccharomyces pombe: pyridoxal 5'-phosphate [Jeong 2019]
Function in Schizosaccharomyces pombe: malfunction (enzyme deficient fission yeast cells display auxotrophy to aspartate) [Reidman 2019]; metabolism (the catalytic activity of the enzyme is required for TOR complex 1 activation. The catalytic site of the enzyme is required for rapamycin resistance) [Reidman 2019]
Localisation in Schizosaccharomyces pombe: cytosol [Reidman 2019]
Subunits in Schizosaccharomyces pombe: homodimer (x-ray crystallography) [Jeong 2019]
Crystal structure in Schizosaccharomyces pombe: hanging drop vapor diffusion method, using 20% (w/v) polyethyleneglycol 8000 and 0.1 M sodium HEPES (pH 8.5) [Jeong 2019]
Cloning in Schizosaccharomyces pombe: expressed in Escherichia coli BL21(DE3) Star cells [Jeong 2019]
Purification in Schizosaccharomyces pombe: Ni-NTA column chromatography and Sephacryl S300 gel filtration [Jeong 2019]
Names used in Schizosaccharomyces pombe: aspartate aminotransferase [Reidman 2019]; CAA1 [Reidman 2019]; AST [Jeong 2019]; L-aspartate aminotransferase [Jeong 2019]

Protein in Pseudomonas putida: studied in [Yagi 1976]
Natural substrates and products in Pseudomonas putida: L-aspartate + 2-oxoglutarate -> oxaloacetate + L-glutamate (enzyme plays the most important role in amino acid metabolism) [Yagi 1976]
Substrates and products in Pseudomonas putida: L-aspartate + 2-oxoglutarate -> oxaloacetate + L-glutamate (34% of the activity with glutamate) [Yagi 1976]; L-cysteine sulfinic acid + 2-oxoglutarate -> 2-oxo-3-sulfinopropionic acid + L-glutamate (21% of the activity with L-glutamate) [Yagi 1976]; L-glutamate + 2-oxoglutarate -> 2-oxoglutarate + L-glutamate (L-glutamate is best amino acid donor) [Yagi 1976]; L-phenylalanine + 2-oxoglutarate -> 2-oxo-3-phenylpropionic acid + L-glutamate (6.9% of the activity with glutamate; product: i.e. phenylpyruvate) [Yagi 1976]; L-tyrosine + 2-oxoglutarate -> 3-(4-hydroxyphenyl)-2-oxopropionic acid + L-glutamate (1.2% of the activity with glutamate; product: i.e. 4-hydroxyphenylpyruvate) [Yagi 1976]; substrate specificity [Yagi 1976]
Specific activity in Pseudomonas putida: 45.15 µmol/min/mg (purified enzyme) [Yagi 1976]
Subunits in Pseudomonas putida: dimer [Yagi 1976]
Molecular weight in Pseudomonas putida: 80000 Da (meniscus depletion sedimentation equilibrium method) [Yagi 1976]
pH optimum in Pseudomonas putida: 8-8.3 (2 reaction methods) [Yagi 1976]; 8.3-8.6 [Yagi 1976]
Temperature optimum in Pseudomonas putida: 30 °C (assay at) [Yagi 1976]
Crystal structure in Pseudomonas putida: concentrated protein solution, potassium phosphate 0,01 M, pH 7.2, 0.01 mM pyridoxal 5'-phosphate, ammonium sulfate [Yagi 1976]

Protein in Chelon auratus: grey mullet, Osteichthyes [Petrovic 1999]
Natural substrates and products in Chelon auratus: L-aspartate + 2-oxoglutarate -> oxaloacetate + L-glutamate [Petrovic 1999]
Inhibitors (-) in Chelon auratus: chymoptrypsin (cytosolic isozyme at 1 mg/ml, no inhibition of mitochondrial isozyme) [Petrovic 1999]; proteinase K (both cytosolic and mitochondrial isozymes) [Petrovic 1999]; Subtilisin (only cytosolic isozyme) [Petrovic 1999]; Trypsin (weak inhibition of mitochondrial isozyme) [Petrovic 1999]
Localisation in Chelon auratus: cytosol (cytosolic isoenzyme) [Petrovic 1999]; mitochondrion (mitochondrial isoenzyme) [Petrovic 1999]
Source tissue in Chelon auratus: liver [Petrovic 1999]; plasma [Petrovic 1999]; red muscle [Petrovic 1999]
pH optimum in Chelon auratus: 8 (assay at) [Petrovic 1999]
Temperature optimum in Chelon auratus: 25 °C (assay at) [Petrovic 1999]

Protein in Bradyrhizobium japonicum: studied in [Ryan 1972]
Natural substrates and products in Bradyrhizobium japonicum: L-aspartate + 2-oxoglutarate -> oxaloacetate + L-glutamate [Ryan 1972]
Cofactors in Bradyrhizobium japonicum: pyridoxal 5'-phosphate [Ryan 1972]
Inhibitors (-) in Bradyrhizobium japonicum: isonicotinic acid hydrazine (complete inhibition at 0.3 mM, partially reversible by pyridoxyl 5'-phosphate) [Ryan 1972]; p-chloromercuribenzoate (complete inhibition at 0.15 mM) [Ryan 1972]
Specific activity in Bradyrhizobium japonicum: 69.4 µmol/min/mg (partially purified enzyme) [Ryan 1972]
Localisation in Bradyrhizobium japonicum: cytosol [Ryan 1972]
Molecular weight in Bradyrhizobium japonicum: 100000 Da (gel filtration) [Ryan 1972]
pH optimum in Bradyrhizobium japonicum: 8 [Ryan 1972]
pH range in Bradyrhizobium japonicum: 7-9 (pH 7.0: about 45% of activity maximum, pH 9.0: about 40% of activity maximum) [Ryan 1972]
Stability in Bradyrhizobium japonicum: labile enzyme is stabilized by pyridoxyl 5'-phosphate and L-aspartate [Ryan 1972]
Purification in Bradyrhizobium japonicum: partial, 92fold [Ryan 1972]

Protein in Canis lupus familiaris: mongrel dogs; cytosolic and mitochondrial isozymes [Aoki 1972]
Natural substrates and products in Canis lupus familiaris: L-aspartate + 2-oxoglutarate -> oxaloacetate + L-glutamate [Aoki 1972]
KM in Canis lupus familiaris: 0.51 mM for L-aspartate (mitochondrial isozyme) [Aoki 1972]; 1.7 mM for 2-oxoglutarate (cytosolic isozyme) [Aoki 1972]; 2.2 mM for 2-oxoglutarate (mitochondrial isozyme) [Aoki 1972]; 6.5 mM for L-aspartate (cytosolic isozyme) [Aoki 1972]
Specific activity in Canis lupus familiaris: 156 µmol/min/mg (mitochondrial fraction) [Aoki 1972]; 341 µmol/min/mg (supernatant fraction) [Aoki 1972]
Localisation in Canis lupus familiaris: cytosol (cytosolic isoenzyme) [Aoki 1972]; mitochondrion (mitochondrial isoenzyme) [Aoki 1972]
Source tissue in Canis lupus familiaris: heart [Aoki 1972]
Purification in Canis lupus familiaris: partial, cytosolic, 171fold, and mitochondrial, 78fold, isozymes [Aoki 1972]

Protein in Nostoc sp.: Q8YMS6, Q8YTF2, Q8YUK5, Q8YY14 [Xu 2015b]
Substrates and products in Nostoc sp.: L-aspartate + 2-oxoglutarate -> oxaloacetate + L-glutamate [Xu 2015b]
Cofactors in Nostoc sp.: pyridoxal 5'-phosphate [Xu 2015b]
Specific activity in Nostoc sp.: 2.417 µmol/min/mg (pH 7.4, 37°C) [Xu 2015b]
Function in Nostoc sp.: physiological function (knockout mutant exhibits little or no growth, and gene alr4853 is a Fox gene (requiring fixed N2 for growth in the presence of oxygen)) [Xu 2015b]; physiological function (knockout mutant exhibits reduced diazotrophic growth) [Xu 2015b]
Expression in Nostoc sp.: up-regulated (gene alr4853 expression is increased by 2.3fold after 24 h of N2 deprivation) [Xu 2015b]
Subunits in Nostoc sp.: x * 44000-46000, SDS-PAGE [Xu 2015b]
Names used in Nostoc sp.: all2340 [Xu 2015b]; alr1039 [Xu 2015b]; alr2765 [Xu 2015b]; alr4853 [Xu 2015b]

Protein in Shimwellia blattae: studied in [Andreessen 2017]
Natural substrates and products in Shimwellia blattae: L-aspartate + 2-oxoglutarate -> oxaloacetate + L-glutamate [Andreessen 2017]
Substrates and products in Shimwellia blattae: L-cysteine + 2-oxoglutarate -> 3-mercaptopyruvate + L-glutamate [Andreessen 2017]
Cofactors in Shimwellia blattae: pyridoxal 5'-phosphate [Andreessen 2017]
Subunits in Shimwellia blattae: x * 40000, SDS-PAGE [Andreessen 2017]; x * 43800, calculated from amino acid sequence [Andreessen 2017]
pI in Shimwellia blattae: 5.4 (calculated from amino acid sequence) [Andreessen 2017]
Cloning in Shimwellia blattae: expressed in Escherichia coli BL21(DE3) cells [Andreessen 2017]
Purification in Shimwellia blattae: His SpinTrap column chromatography [Andreessen 2017]
Names used in Shimwellia blattae: AAT [Andreessen 2017]; aspartate aminotransferase [Andreessen 2017]; aspC [Andreessen 2017]

Protein in Daucus carota: cytosolic form I, and mitochondrial forms II and III [Turano 1991]
Natural substrates and products in Daucus carota: L-aspartate + 2-oxoglutarate -> oxaloacetate + L-glutamate [Turano 1991]
Localisation in Daucus carota: cytosol (cytosolic isoenzyme) [Turano 1991]; mitochondrion (mitochondrial isoenzyme) [Turano 1991]; mitochondrion (form II and III in poorly resolved plastid and mitochondrial fraction) [Turano 1991]; plastid (form II and III in poorly resolved plastid and mitochondrial fraction) [Turano 1991]
Source tissue in Daucus carota: cell suspension culture [Turano 1991]
Subunits in Daucus carota: dimer [Turano 1991]
Molecular weight in Daucus carota: 111000 Da (native PAGE) [Turano 1991]
Thermal stability in Daucus carota: 55 °C (30 min, isoenzyme I: completely stable, isoenzyme II: 31% loss of activity, isoenzyme III: 67% loss of activity) [Turano 1991]
Purification in Daucus carota: cytosolic form I, and mitochondrial forms II and III [Turano 1991]

Protein in Saccharomyces cerevisiae: studied in [Yagi 1982]
Natural substrates and products in Saccharomyces cerevisiae: L-aspartate + 2-oxoglutarate -> oxaloacetate + L-glutamate [Yagi 1982]
Substrates and products in Saccharomyces cerevisiae: L-aspartate + 2-oxoglutarate <=> oxaloacetate + L-glutamate [Yagi 1982]; L-cysteine sulfinic acid + 2-oxoglutarate -> 2-oxo-3-sulfinopropionic acid + L-glutamate (48% of the activity with L-glutamate) [Yagi 1982]; substrate specificity [Yagi 1982]
Cofactors in Saccharomyces cerevisiae: pyridoxal 5'-phosphate (a pyridoxal 5'-phosphate protein) [Yagi 1982]; pyridoxal 5'-phosphate (1.7-1.9 mol per mol of enzyme) [Yagi 1982]
Subunits in Saccharomyces cerevisiae: dimer (2 * 45000, SDS-PAGE) [Yagi 1982]
Molecular weight in Saccharomyces cerevisiae: 45000 Da (2 * 45000, SDS-PAGE) [Yagi 1982]; 90000-92000 Da (gel filtration, sedimentation equilibrium analysis) [Yagi 1982]
pH optimum in Saccharomyces cerevisiae: 8-9 [Yagi 1982]

References:
[Eze 1980] Eze, L.C.; Echetebu, C.O. Some properties of aspartate and alanine aminotransferases from Trichoderma virie (1980), J. Gen. Microbiol., 120, 523-527.
[Hatch 1973] Hatch, M.D. Separation and properties of leaf aspartate aminotransferase and alanine aminotransferase isoenzymes operative in the C4 pathway of photosynthesis (1973), Arch. Biochem. Biophys., 156, 207-214.
[Yagi 1976] Yagi, T.; Toyosato, M.; Soda, K. Crystalline aspartate aminotransferase from Pseudomonas striata (1976), FEBS Lett., 61, 34-37.
[Ryan 1972] Ryan, E.; Bodley, F.; Fottrell, P.F. Purification and characterization of aspartate aminotransferases from soybean root nodules and Rhizobium japonicum (1972), Phytochemistry, 11, 957-963.
[Romestant 1989] Romestant, M.; Jerebzoff, S.; Noaillac-Depeyre, J.; Gas, N.; Dargent, R. Aspartate aminotransferase isoenzymes in Leptosphaeria michotii. Properties and intracellular location [published erratum appears in Eur J Biochem 1989 Jul 1;182(3):737] (1989), Eur. J. Biochem., 180, 153-159.
[Aoki 1972] Aoki, K.; Calva, E.; Fonseca, L. Crystallization and immunological identification of dog heart aspartate aminotransferase isoenzymes (1972), J. Biochem., 72, 511-519.
[Yagi 1990] Yagi, T.; Shounaka, M.; Yamamoto, S. Distribution of aspartate aminotransferase activity in yeasts, and purification and characterization of mitochondrial and cytosolic isoenzymes from Rhodotorula minuta [corrected] [published erratum appears in J Biochem (Tokyo) 1990 Dec;108(6):1070] (1990), J. Biochem., 107, 151-159.
[Sung 1990] Sung, M.H.; Tanizawa, K.; Tanaka, H.; Kuramitsu, S.; Kagamiyama, H.; Soda, K. Purification and characterization of thermostable aspartate aminotransferase from a thermophilic Bacillus species (1990), J. Bacteriol., 172, 1345-1351.
[Turano 1991] Turano, F.J.; Wilson, B.J.; Matthews, B.F. Rapid purification and thermostability of the cytoplasmic aspartate aminotransferase from carrot suspension cultures (1991), Plant Physiol., 97, 606-612.
[Yagi 1982] Yagi, T.; Kagamiyama, H.; Nozaki, M. Aspartate: 2-oxoglutarate aminotransferase from bakers yeast: crystallization and characterization (1982), J. Biochem., 92, 35-43.
[Petrovic 1999] Petrovic, S.; Semencic, L.; Ozretic, B.; Krajnovic-Ozretic, M. Selective determination of fish aspartate aminotransferase isoenzymes by their differential sensitivity to proteases (1999), Comp. Biochem. Physiol. B, 124, 209-214.
[Birolo 2000] Birolo, L.; Tutino, M.L.; Fontanella, B.; Gerday, C.; Mainolfi, K.; Pascarella, S.; Sannia, G.; Vinci, F.; Marino, G. Aspartate aminotransferase from the Antarctic bacterium Pseudoalteromonas haloplanktis TAC 125. Cloning, expression, properties, and molecular modelling (2000), Eur. J. Biochem., 267, 2790-2802.
[Mohamed 2001] Mohamed, T.M. Purification and characterization of aspartate aminotransferase from developing embryos of the camel tick Hyalomma dromedarii (2001), Exp. Appl. Acarol., 25, 231-244.
[Marciano 2008] Marciano, D.; Llorente, C.; Maugeri, D.A.; de la Fuente, C.; Opperdoes, F.; Cazzulo, J.J.; Nowicki, C. Biochemical characterization of stage-specific isoforms of aspartate aminotransferases from Trypanosoma cruzi and Trypanosoma brucei (2008), Mol. Biochem. Parasitol., 161, 12-20.
[Xu 2015b] Xu, X.; Gu, L.; He, P.; Zhou, R. Characterization of five putative aspartate aminotransferase genes in the N2-fixing heterocystous cyanobacterium Anabaena sp. strain PCC 7120 (2015), Microbiology, 161, 1219-1230.
[Andreessen 2017] Andreessen, C.; Gerlt, V.; Steinbuechel, A. Conversion of cysteine to 3-mercaptopyruvic acid by bacterial aminotransferases (2017), Enzyme Microb. Technol., 99, 38-48 .
[Reidman 2019] Reidman, S.; Cohen, A.; Kupiec, M.; Weisman, R. The cytosolic form of aspartate aminotransferase is required for full activation of TOR complex 1 in fission yeast (2019), J. Biol. Chem., 294, 18244-18255 .
[Jeong 2019] Jeong, S.Y.; Jin, H.; Chang, J.H. Crystal structure of L-aspartate aminotransferase from Schizosaccharomyces pombe (2019), PLoS ONE, 14, e0221975 .